a [methyl-Co(III) glycine betaine-specific corrinoid protein] (cpd48827) in ModelSEED biochemistry

formula C55H83CoN14O9R2, charge 2; SMILES *[NH2+][C@@H](Cc1c[nH]c[n+]1[Co-3]123([CH3])[N]4C5=C(C)C6=[N+]1C(=CC1=[N+]2C(=C(C)C2=[N+]3[C@@](C)([C@H]4[C@H](CC(N)=O)[C@@]5(C)CCC(=O)NC[C@@H](C)O)[C@@](C)(CC(N)=O)[C@@H]2CCC(N)=O)[C@@](C)(CC(N)=O)[C@@H]1CCC(N)=O)C(C)(C)[C@@H]6CCC(N)=O)C(*)=O

Synonyms: a methylated MtgC protein; a methylated [glycine betaine-specific corrinoid protein]

MetaCyc Methylated-MtgC-Proteins

Formed in:
- H+ + BET + a [Co(I) glycine betaine-specific corrinoid protein] <=> Dimethylglycine + a [methyl-Co(III) glycine betaine-specific corrinoid protein] (rxn58149)
Consumed in:
- CoM + a [methyl-Co(III) glycine betaine-specific corrinoid protein] <=> H+ + a [Co(I) glycine betaine-specific corrinoid protein] (rxn57534)
- THF-GLU-N + a [methyl-Co(III) glycine betaine-specific corrinoid protein] <=> H+ + a [Co(I) glycine betaine-specific corrinoid protein] (rxn57813)